Reaction: hydrogencarbonate [side 1] + Glutathionyl-leuc4 [side 1] + prostaglandin E1 [side 2] = hydrogencarbonate [side 2] + Glutathionyl-leuc4 [side 2] + prostaglandin E1 [side 1]
Mass and charge balanced. Transport between compartments.
Compounds:
- hydrogencarbonate (MNXM1094693; chebi:17544), CHO3, charge -1, SMILES [H]OC(=O)[O-]
- Glutathionyl-leuc4 (MNXM162246; biggM:HC02199)
- prostaglandin E1 (MNXM730388; chebi:57397), C20H33O5, charge -1, SMILES CCCCC[C@H](O)/C=C/[C@H]1[C@H](O)CC(=O)[C@@H]1CCCCCCC(=O)[O-]

The same reaction in each source database:
- BiGG: Bicarbonate [extracellular] + Prostaglandin E1 [cytosol] + Glutathionyl-leuc4 [extracellular] = Bicarbonate [cytosol] + Prostaglandin E1 [extracellular] + Glutathionyl-leuc4 [cytosol]

Names: Resistance-Nodulation-Cell Division (RND)
EC numbers: 2.A.60.1.5
Source identifiers: BiGG r2284
MetaNetX MNXR106181
